Organism: Oryza sativa

Steps, following the curated links (steps without a link are placed after those that make their inputs):

(1) Formation of L-Gln from L-Glu in plastid
Reaction: ATP + L-Glu + NH3 => ADP + L-Gln + Pi
Takes place in: plastid stroma
Catalysed by: glutamate-ammonia ligase (GLN2), glutamine synthetase activity (EC 6.3.1.2)
Where:
  L-Glu = L-glutamate(1-)
  L-Gln = L-glutamine zwitterion
Followed by: step 2, step 3

(2) Conversion of L-Gln to L-Glu catalyzed by NADH-GOGAT
Reaction: NADH + H+ + 2OG + L-Gln => NAD+ + L-Glu
Takes place in: plastid stroma
Catalysed by: glutamate synthase (NADH) (Os01g0681900) [chloroplast stroma], glutamate synthase (NADH) activity (EC 1.4.1.14)
L-glutamine is converted to L-glutamate by enzymatic activity of glutamate synthase (NADH).
Where:
  2OG = 2-oxoglutarate(2-)

(3) Conversion of L-Gln to L-Glu catalyzed by Fd-GOGAT
Reaction: 2OG + a reduced ferredoxin + L-Gln => an oxidized ferredoxin + L-Glu
Takes place in: plastid stroma
Catalysed by: glutamate synthase (ferredoxin) [chloroplast stroma], glutamate synthase (ferredoxin) activity (EC 1.4.7.1)
L-glutamine and alpha-ketoglutarate are combined to form L-glutamate by enzymatic activity of glutamate synthase (ferredoxin).

(4) Formation of L-Gln from L-Glu in cytosol
Reaction: NH3 + ATP + L-Glu => ADP + L-Gln + Pi
Takes place in: cytosol
Catalysed by: glutamate-ammonia ligase, glutamine synthetase activity (EC 6.3.1.2)
L-glutamate is converted to L-glutamine by enzymatic activity of glutamate--ammonia ligase.
Where:
  glutamate-ammonia ligase = any of glutamate-ammonia ligase (GLN1-2), glutamate-ammonia ligase (GLN1-3), glutamate-ammonia ligase (GLN1-1)
Follows, from another pathway: nitrite+a reduced ferredoxin->ammonia+H2O+an oxidized ferredoxin
Leads on, in another pathway, to: L-glutamine+2-oxaloglutarate+ 2 reduced ferredoxins->2 L-glutamate+2 oxidized ferredoxins; glutamate synthesis (NADH dependent) plastidic

Members (6): GLN1-1, GLN1-2, GLN1-3, GLN2, GLU, Os01g0681900

Pathway: Ammonia assimilation cycle
Plant Reactome R-OSA-1119443; GO: ammonia assimilation cycle (GO:0019676)

Parent pathway: Inorganic nutrients metabolism

Data source: RiceCyc
PMID: 11373307, 10949377, 15574840, 15918879, 12060286